Glycine biosynthesis in Helicobacter hepaticus (strain ATCC 51449 / 3B1)

Class: Amino-acid biosynthesis

Sub-pathway: glycine from L-serine
Step 1 of 1: Serine hydroxymethyltransferase, gene glyA (HH_1665), UniProt Q7VFL1, EC 2.1.2.1
  (6R)-5,10-methylene-5,6,7,8-tetrahydrofolate + glycine + H2O = (6S)-5,6,7,8-tetrahydrofolate + L-serine [RHEA:15481]
  Cofactors: pyridoxal 5'-phosphate
  Location: Cytoplasm
  Function: Catalyzes the reversible interconversion of serine and glycine with tetrahydrofolate (THF) serving as the one-carbon carrier. This reaction serves as the major source of one-carbon groups required for the biosynthesis of purines, thymidylate, methionine, and other important biomolecules. Also exhibits THF-independent aldolase activity toward beta-hydroxyamino acids, producing glycine and aldehydes, via a retro-aldol mechanism.
  Evidence for the pathway: by sequence model
